Candidate Mus musculus genes, from OCR of the figure and alias matching: 106821731, Hc, ac

Caption: Signaling and bipolar cell reprogramming. A Rod bipolar cell remodeling in cone-sparing RP. Normal “phase 0” rod bipolar cells bypass cone synapses to contact rods. In phase 1–2 RP, rod stress and death trigger dendrite retraction and in persistent phase 2 cone survival, some rod bipolar cells successfully make ectopic contacts with cones. B The cone synaptic ribbon zone viewed as a flattened 2D structure with central glutamate release from a ribbon site, laterally displaced dendrites of target cells, and a gradient of extracellular glutamate. Ectopic dendrites from rod ON bipolar cells (black) likely access too little glutamate to activate the mGluR6 (m) transduction cascade. Radially decreasing glutamate levels around the ribbon release site are effected by diffusion and transporter (black serrated border) losses. Dendrites near the ribbon expressing mGluR6 (cone ON BC) or AMPA receptors (HC) access perhaps a 30–90x higher glutamate level than peripheral dendrites (OFF BC) expressing more sensitive KA receptors (see Devries et al.). Enhanced KA receptor expression by reprogrammed rod BCs could render them responsive once again. C The canonical high-sensitivity scotopic pathway of the mammalian retina. Rods drive rod ON bipolar cells via sign-inverting (−) mGluR6 synapses and cones drive OFF bipolar cells mostly via sign-conserving (+) KA receptors and ON bipolar cells via sign-inverting mGluR6 synapses. Cone bipolar cells alone directly drive ganglion cells with sign-conserving AMPA receptors, creating distinct cone OFF (filled cells) and cone ON (open cells) channels that culminate in ganglion cell spiking to light decrements and increments respectively. In scotopic conditions, cones are silent and rods capture cone bipolar cell channels via an intercalary neuron, a glycinergic rod amacrine cell that receives sign-conserving input directly from rod bipolar cells and distributes those signals to ON cone bipolar cell terminals via sign-conserving gap junctions or OFF cone bipolar cell terminals via sign-inverting glycinergic synapses. Tracing the hyperpolarizing rod response to a flash of light reveals that this network preserves the polarity of ON and OFF channel signaling. D In cone-sparing RP, survivor rod bipolar cells attempt to contact cones. If such cells reprogram by expressing iGluRs, a collision network emerges, corrupting cone pathway signaling driven by remnant functional cones.
Paper: Neural reprogramming in retinal degenerations. Robert E. Marc, et al. Invest Ophthalmol Vis Sci. ;48(7):3364-3371. PMC2408857, F6
Pathway figure: Signaling and bipolar cell reprogramming
